Pathway: retinol metabolism
Organism: Homo sapiens (Human)

Class: [Isoform 2]: Cofactor metabolism

Member: Cytochrome P450 27C1, gene CYP27C1, UniProt Q4G0S4, EC 1.14.19.53
  all-trans-retinol + 2 reduced [adrenodoxin] + O2 + 2 H(+) => all-trans-3,4-didehydroretinol + 2 oxidized [adrenodoxin] + 2 H2O [RHEA:50292] PMID:27059013, PMID:28701464
  all-trans-retinol + 2 reduced [adrenodoxin] + O2 + 2 H(+) => all-trans-4-hydroxyretinol + 2 oxidized [adrenodoxin] + H2O [RHEA:50300] PMID:27059013, PMID:28701464
  all-trans-retinol + 2 reduced [adrenodoxin] + O2 + 2 H(+) => all-trans-3-hydroxyretinol + 2 oxidized [adrenodoxin] + H2O [RHEA:65520] PMID:28701464
  Cofactors: heme
  Location: [Isoform 2]: Mitochondrion membrane; Peripheral membrane protein
  Function: [Isoform 2]: A cytochrome P450 monooxygenase that catalyzes the 3,4 desaturation of all-trans-retinol (also called vitamin A1) to all-trans-3,4-didehydroretinol (also called vitamin A2) in the skin. Desaturates with lower efficiency all-trans retinal and all-trans retinoic acid. Forms minor amounts of 3-hydroxy and 4-hydroxy all-trans-retinol derivatives. Mechanistically, uses molecular oxygen inserting one oxygen atom into a substrate and reducing the second into a water molecule. Two electrons are provided by NADPH via a two-protein mitochondrial transfer system comprising flavoprotein FDXR (adrenodoxin/ferredoxin reductase) and nonheme iron-sulfur protein FDX1 or FDX2 (adrenodoxin/ferredoxin).
  Evidence for the pathway: experimental (PMID:27059013, PMID:28701464)
